EC 5.4.99.47: parkeol synthase (BRENDA)
Reaction: (3S)-2,3-epoxy-2,3-dihydrosqualene = parkeol
Class: Isomerases > Intramolecular transferases > Transferring other groups
Synonyms: AK066327, CAS1Ile481Val, cycloartenol synthase 1 mutant I481V, cycloartenol synthase mutant H477N, cycloartenol synthase mutant H477Q, ERG7, ERG7H234Y, lanosterol-synthase mutant T384Y, lanosterol-synthase mutant T384Y/V454I, lanosterol-synthase mutant T384Y/V454L, OSLC, OSPC, oxidosqualene cyclase 7 mutant N478H/V482I, Oxidosqualene-lanosterol cyclase, oxidosqualene-lanosterol cyclase mutant H234Y, oxidosqualene:lanosterol cyclase
MetaCyc pathways: parkeol biosynthesis

Protein in Saccharomyces cerevisiae: studied in [Khenkin 2000, Wu 2005, Hart 1999, Liu 2012]
Substrates and products in Saccharomyces cerevisiae: (S)-2,3-oxidosqualene -> parkeol + lanosterol + lanost-24-ene-3beta,9alpha-diol (product: lanosterol-synthase mutant T384Y produces 11% parkeol, 79% lanosterol and 10% lanost-24-ene-3beta,9alpha-diol from (S)-2,3-oxidosqualene) [Khenkin 2000]; (S)-2,3-oxidosqualene -> parkeol + lanosterol + lanost-24-ene-3beta,9alpha-diol (product: lanosterol-synthase mutant T384Y/V4545L produces 60% parkeol, 20% lanosterol and 20% lanost-24-ene-3beta,9alpha-diol from (S)-2,3-oxidosqualene) [Khenkin 2000]; (S)-2,3-oxidosqualene -> parkeol + lanosterol + lanost-24-ene-3beta,9alpha-diol (product: lanosterol-synthase mutant T384Y/V454I produces 64% parkeol, 13% lanosterol and 23% lanost-24-ene-3beta,9alpha-diol from (S)-2,3-oxidosqualene) [Khenkin 2000]; (3S)-2,3-oxidosqualene -> achilleol A + protosta-12,24-dien-3beta-ol + lanosterol + parkeol (product: oxidosqualene-lanosterol cyclase mutant H234Y produces a product ratio of 14:26:51:9) [Wu 2005]; (3S)-2,3-oxidosqualene -> cycloartenol + lanosterol + parkeol (product: the cycloartenol synthase 1 mutant I481V makes a relative product ratio of 52:26:22) [Hart 1999]
Variants in Saccharomyces cerevisiae: Q450H (nonviable single mutant produces minor amount achilleol A as the sole product) [Liu 2012]; Q450H/V454I (mutant produces lanosterol, (13alphaH)-isomalabarica-14(26),17E,21-trien-3 beta-ol, protosta-16,24-dien-3beta-ol in a ratio of 75:16:9) [Liu 2012]; T384Y (mutant produces lanosterol, parkeol, 9beta-lanosta-7,24-dien-3 beta-ol, protosta-13(17),24-dien-3beta-ol and protosta-16,24-dien-3beta-ol in the ratio of 63:31.5:3.5:1:1 without compounds achilleol A and (13alphaH)-isomalabarica-14(26),17E,21-trien-3 beta-ol) [Liu 2012]; T384Y/Q450H (mutant produces lanosterol, parkeol, 9 beta -lanosta-7,24-dien-3 beta-ol in a ratio of 1:98:1) [Liu 2012]; T384Y/Q450H/V454I (mutant generates parkeol as the sole product, Vmax/Km 18fold decreased for 3S-2,3-oxidosqualene compared to wild-type) [Liu 2012]; T384Y/V454I (mutant produces lanosterol, parkeol, 9 beta -lanosta-7,24-dien-3 beta-ol in a ratio of 10:84:6) [Liu 2012]; V454I (mutant produces poor amounts of lanosterol and (13alphaH)-isomalabarica-14(26),17E,21-trien-3 beta-ol (ratio 90:10)) [Liu 2012]
Names used in Saccharomyces cerevisiae: lanosterol-synthase mutant T384Y (cf. EC 5.4.99.7) [Khenkin 2000]; lanosterol-synthase mutant T384Y/V454I (cf. EC 5.4.99.7) [Khenkin 2000]; lanosterol-synthase mutant T384Y/V454L (cf. EC 5.4.99.7) [Khenkin 2000]; ERG7H234Y [Wu 2005]; oxidosqualene-lanosterol cyclase mutant H234Y (cf. EC 5.4.99.7) [Wu 2005]; CAS1Ile481Val [Hart 1999]; cycloartenol synthase 1 mutant I481V (cf. EC 5.4.99.8) [Hart 1999]; ERG7 [Liu 2012]; Oxidosqualene-lanosterol cyclase [Liu 2012]

Protein in Oryza sativa Japonica Group: Os11g0189600 (H2KWF1) [Xue 2018]
Reaction and mechanism in Oryza sativa Japonica Group: (3S)-2,3-epoxy-2,3-dihydrosqualene = parkeol (reaction from bicyclic C-8 cation (chair-boat form) via protosteryl cation (chair-boat-chair form) to parkeol, proposed reaction scheme of cyclization, overview) [Xue 2018]
Natural substrates and products in Oryza sativa Japonica Group: (3S)-2,3-epoxy-2,3-dihydrosqualene -> parkeol [Xue 2018]; (3S)-2,3-epoxy-2,3-dihydrosqualene -> orysatinol [Xue 2018]
Substrates and products in Oryza sativa Japonica Group: (3S)-2,3-epoxy-2,3-dihydrosqualene -> orysatinol (produced by the double mutants F124L/I732A and F365L/I732A) [Xue 2018]; identification of compounds by GC-MS analysis [Xue 2018]
Function in Oryza sativa Japonica Group: evolution (molecular evolutionary analysis. Phylogenetic, network and functional analyses of OsOSC7 variants in Oryza sativa subsp. japonica and in Oryza wild-type species, overview) [Xue 2018]; identification of three key amino acid residues amongst 46 polymorphic sites that determine functional conversion between tetracyclic parkeol synthase (OsPS) and pentacyclic orysatinol synthase (OsOS), specifically, the chair-semi(chair)-chair and chair-boat-chair interconversions. Mechanism for the function conversion between OsPS and OsOS. The different orientation of a fourth amino acid residue Y257 is important for functional conversion. Three-dimensional modeling of the enzyme proteins generated by using Homo sapiens LAS structure (PDB ID 1W6K) as a template. Ligand docking [Xue 2018]; physiological function (the OSC from Oryza sativa (OsOP) synthesizes the tetracyclic parkeol as its main product. The OsOP gene is distributed in japonica) [Xue 2018]
Variants in Oryza sativa Japonica Group: F124L/F365L/I732A (site-directed mutagenesis, the mutant shows reduced parkeol synthesis activity compared to the wild-type and synthesis of other triterpene products) [Xue 2018]; Y257A (site-directed mutagenesis, the mutant shows highly reduced parkeol synthesis activity compared to the wild-type) [Xue 2018]
Cloning in Oryza sativa Japonica Group: gene OsOP, from leaf sheath material, DNA and amino acid sequence determination and analysis, sequence comparisons and phylogenetic analysis, quantitative RT-PCR expression analysis, recombinant expression in Pichia pastoris strain X33 under the control of the methanol-inducible promoter AOX1 [Xue 2018]
Names used in Oryza sativa Japonica Group: 2,3-Oxidosqualene cyclase [Xue 2018]; OSC [Xue 2018]; OsOP [Xue 2018]; OsOSC7 [Xue 2018]; tetracyclic parkeol synthase [Xue 2018]

Protein in Aspergillus fumigatus: studied in [Kimura 2010]
Substrates and products in Aspergillus fumigatus: (3S)-2,3-oxidosqualene -> lanosterol + parkeol (product: 1:1 product ratio) [Kimura 2010]; (3S)-2,3-oxidosqualene -> parkeol [Kimura 2010]
Cloning in Aspergillus fumigatus: expressed in Saccharomyces cerevisiae GIL77 cells [Kimura 2010]; expressed in Saccharomyces cerevisiae strain GIL77 [Kimura 2010]
Names used in Aspergillus fumigatus: ERG7 [Kimura 2010]; OSLC [Kimura 2010]; OSPC (oxidosqualene:protostadienol cyclase mutant in which the residues 702APPGGMR708 are replaced with the conserved 702NKSCAIS708 sequence) [Kimura 2010]; oxidosqualene:lanosterol cyclase (cf. EC 5.4.99.7) [Kimura 2010]

Protein in Arabidopsis thaliana: studied in [Segura 2002]
Substrates and products in Arabidopsis thaliana: oxidosqualene -> lanosterol + parkeol (product: mutant H477N produces 88% lanosterol and 12% parkeol) [Segura 2002]; oxidosqualene -> lanosterol + parkeol (product: mutant H477Q produces 73% parkeol, 22% lanosterol, and 5% DELTA7-lanosterol) [Segura 2002]
Variants in Arabidopsis thaliana: H477N (the mutant produces 88% lanosterol and 12% parkeol from oxidosqualene) [Segura 2002]; H477Q (the mutant produces 73% parkeol, 22% lanosterol, and 5% DELTA7-lanosterol from oxidosqualene) [Segura 2002]
Names used in Arabidopsis thaliana: cycloartenol synthase mutant H477N (cf. EC 5.4.99.8) [Segura 2002]; cycloartenol synthase mutant H477Q (cf. EC 5.4.99.8) [Segura 2002]

Protein in Oryza sativa Japonica Group Zhonghua 11: Os11g0189600 (H2KWF1) [Xue 2018]
Natural substrates and products in Oryza sativa Japonica Group Zhonghua 11: (3S)-2,3-epoxy-2,3-dihydrosqualene -> parkeol [Xue 2018]; (3S)-2,3-epoxy-2,3-dihydrosqualene -> orysatinol [Xue 2018]
Substrates and products in Oryza sativa Japonica Group Zhonghua 11: (3S)-2,3-epoxy-2,3-dihydrosqualene -> orysatinol (produced by the double mutants F124L/I732A and F365L/I732A) [Xue 2018]; identification of compounds by GC-MS analysis [Xue 2018]

Natural substrates and products in Oryza sativa Japonica Group Guangluai 15: (3S)-2,3-epoxy-2,3-dihydrosqualene -> parkeol [Xue 2018]; (3S)-2,3-epoxy-2,3-dihydrosqualene -> orysatinol [Xue 2018]
Substrates and products in Oryza sativa Japonica Group Guangluai 15: (3S)-2,3-epoxy-2,3-dihydrosqualene -> orysatinol (produced by the double mutants F124L/I732A and F365L/I732A) [Xue 2018]; identification of compounds by GC-MS analysis [Xue 2018]

Protein in Lotus japonicus: studied in [Sawai 2006]
Substrates and products in Lotus japonicus: (S)-2,3-oxidosqualene -> parkeol + cycloartenol + lanosterol (product: parkeol is the main product of mutant N478H/V482I) [Sawai 2006]
Names used in Lotus japonicus: oxidosqualene cyclase 7 mutant N478H/V482I [Sawai 2006]

Protein in Oryza sativa: studied in [Ito 2011]
Substrates and products in Oryza sativa: (3S)-2,3-oxidosqualene -> parkeol (product: single product) [Ito 2011]
Names used in Oryza sativa: AK066327 [Ito 2011]

References:
[Segura 2002] Segura, M.J.; Lodeiro, S.; Meyer, M.M.; Patel, A.J.; Matsuda, S.P. Directed evolution experiments reveal mutations at cycloartenol synthase residue His477 that dramatically alter catalysis (2002), Org. Lett., 4, 4459-4462.
[Sawai 2006] Sawai, S.; Akashi, T.; Sakurai, N.; Suzuki, H.; Shibata, D.; Ayabe, S.; Aoki, T. Plant lanosterol synthase: divergence of the sterol and triterpene biosynthetic pathways in eukaryotes (2006), Plant Cell Physiol., 47, 673-677.
[Khenkin 2000] Khenkin, A.; Neumann, R. Oxidosqualene Cyclase Residues that Promote Formation of Cycloartenol, Lanosterol, and Parkeol We are grateful to Bridget M. Joubert for advice regarding mutagenesis. We thank Elizabeth A. Hart for an authentic parkeol standard, and for chromatographic and spectroscopic information. This research was funded by the National Institutes of Health (grant no. AI 41598) and the Robert A. Welch Foundation (grant no. C-1323). M.M.M. was an American Society of Pharmacognosy Undergraduate Fellow. M.J.R.S. was a Robert A. Welch Fellow and was supported by an NIH Biotechnology Training Grant (grant no. T32 GM08362). (2000), Angew. Chem., 39, 4090-4092.
[Kimura 2010] Kimura, M.; Kushiro, T.; Shibuya, M.; Ebizuka, Y.; Abe, I. Protostadienol synthase from Aspergillus fumigatus: functional conversion into lanosterol synthase (2010), Biochem. Biophys. Res. Commun., 391, 899-902.
[Wu 2005] Wu, T.; Liu, Y.; Chang, C. Histidine residue at position 234 of oxidosqualene-lanosterol cyclase from Saccharomyces cerevisiae simultaneously influences cyclization, rearrangement, and deprotonation reactions (2005), ChemBioChem, 6, 1177-1181.
[Hart 1999] Hart, E.; Hua, L.; Darr, L.; Wilson, W.; Pang, J.; Matsuda, S. Directed evolution to investigate steric control of enzymatic oxidosqualene cyclization. An isoleucine-to-valine mutation in cycloartenol synthase allows lanosterol and parkeol biosynthesis (1999), J. Am. Chem. Soc., 121, 9887-9888.
[Ito 2011] Ito, R.; Mori, K.; Hashimoto, I.; Nakano, C.; Sato, T.; Hoshino, T. Triterpene cyclases from Oryza sativa L.: cycloartenol, parkeol and achilleol B synthases (2011), Org. Lett., 13, 2678-2681.
[Liu 2012] Liu, Y.T.; Hu, T.C.; Chang, C.H.; Shie, W.S.; Wu, T.K. Protein engineering of Saccharomyces cerevisiae oxidosqualene-lanosterol cyclase into parkeol synthase (2012), Org. Lett., 14, 5222-5225.
[Xue 2018] Xue, Z.; Tan, Z.; Huang, A.; Zhou, Y.; Sun, J.; Wang, X.; Thimmappa, R.B.; Stephenson, M.J.; Osbourn, A.; Qi, X. Identification of key amino acid residues determining product specificity of 2,3-oxidosqualene cyclase in Oryza species (2018), New Phytol., 218, 1076-1088 .